L-lysine biosynthesis via AAA pathway in Pyrococcus horikoshii (strain ATCC 700860 / DSM 12428 / JCM 9974 / NBRC 100139 / OT-3)

Class: Amino-acid biosynthesis

Sub-pathway: L-alpha-aminoadipate from 2-oxoglutarate
Step 1 of 5: Homocitrate synthase, gene PH1727, UniProt O59390, EC 2.3.3.14
  acetyl-CoA + 2-oxoglutarate + H2O => (2R)-homocitrate + CoA + H(+) [RHEA:12929]
  Cofactors: Mg(2+), Mn(2+)
  Function: Catalyzes the aldol-type condensation of 2-oxoglutarate with acetyl-CoA to yield homocitrate. Carries out the first step of the alpha-aminoadipate (AAA) lysine biosynthesis pathway.
  Evidence for the pathway: by similarity
Step 4 of 5: Isocitrate/homoisocitrate dehydrogenase, gene PH1722, UniProt O59394, EC 1.1.1.286
  D-threo-isocitrate + NAD(+) => 2-oxoglutarate + CO2 + NADH [RHEA:23632] PMID:15845397
  (2R,3S)-homoisocitrate + NAD(+) => 2-oxoadipate + CO2 + NADH [RHEA:11900] PMID:15845397
  Cofactors: Mn(2+), Mg(2+)
  Function: Catalyzes the NAD(+)-dependent oxidative decarboxylation of homoisocitrate to 2-oxoadipate (alpha-ketoadipate), and of isocitrate to 2-oxoglutarate, at near equal efficiency. May thus play a dual role in glutamate and lysine biosynthesis in vivo. Preferentially uses NAD over NADP.
  Evidence for the pathway: curator inference (PMID:15845397)

Sub-pathway: L-lysine from L-alpha-aminoadipate (Thermus route)
Step 2 of 5: Putative [LysW]-aminoadipate/[LysW]-glutamate kinase, gene lysZ (PH1718), UniProt O59398, EC 2.7.2.17, 2.7.2.19
  [amino-group carrier protein]-C-terminal-N-(1,4-dicarboxybutan-1-yl)-L-glutamine + ATP = [amino-group carrier protein]-C-terminal-N-(1-carboxy-5-phosphooxy-5-oxopentan-1-yl)-L-glutamine + ADP [RHEA:41944]
  [amino-group carrier protein]-C-terminal-gamma-(L-glutamyl)-L-glutamate + ATP = [amino-group carrier protein]-C-terminal-gamma-(5-phospho-L-glutamyl)-L-glutamate + ADP [RHEA:52632]
  Location: Cytoplasm
  Evidence for the pathway: by sequence model
Step 3 of 5: Putative [LysW]-L-2-aminoadipate/[LysW]-L-glutamate phosphate reductase, gene lysY (PH1720), UniProt O59397, EC 1.2.1.103, 1.2.1.106
  [amino-group carrier protein]-C-terminal-N-(1-carboxy-5-oxopentan-1-yl)-L-glutamine + phosphate + NADP(+) = [amino-group carrier protein]-C-terminal-N-(1-carboxy-5-phosphooxy-5-oxopentan-1-yl)-L-glutamine + NADPH + H(+) [RHEA:41948]
  [amino-group carrier protein]-C-terminal-gamma-(L-glutamyl-5-semialdehyde)-L-glutamate + phosphate + NADP(+) = [amino-group carrier protein]-C-terminal-gamma-(5-phospho-L-glutamyl)-L-glutamate + NADPH + H(+) [RHEA:52668]
  Location: Cytoplasm
  Function: Involved in both the arginine and lysine biosynthetic pathways.
  Evidence for the pathway: by sequence model
Step 4 of 5: Putative [LysW]-aminoadipate semialdehyde/glutamate semialdehyde transaminase, gene lysJ (PH1716), UniProt O59401, EC 2.6.1.118, 2.6.1.124
  [amino-group carrier protein]-C-terminal-gamma-(L-lysyl)-L-glutamate + 2-oxoglutarate = [amino-group carrier protein]-C-terminal-N-(1-carboxy-5-oxopentan-1-yl)-L-glutamine + L-glutamate [RHEA:41952]
  [amino-group carrier protein]-C-terminal-gamma-(L-ornithyl)-L-glutamate + 2-oxoglutarate = [amino-group carrier protein]-C-terminal-gamma-(L-glutamyl-5-semialdehyde)-L-glutamate + L-glutamate [RHEA:52672]
  Cofactors: pyridoxal 5'-phosphate
  Location: Cytoplasm
  Evidence for the pathway: by sequence model
Step 5 of 5: Putative [LysW]-lysine/[LysW]-ornithine hydrolase, gene lysK (PH1715), UniProt O59402, EC 3.5.1.130, 3.5.1.132
  [amino-group carrier protein]-C-terminal-gamma-(L-lysyl)-L-glutamate + H2O = [amino-group carrier protein]-C-terminal-L-glutamate + L-lysine [RHEA:48684]
  [amino-group carrier protein]-C-terminal-gamma-(L-ornithyl)-L-glutamate + H2O = [amino-group carrier protein]-C-terminal-L-glutamate + L-ornithine [RHEA:52676]
  Cofactors: Zn(2+), Co(2+)
  Location: Cytoplasm
  Evidence for the pathway: by sequence model
